BioModels BIOMD0000001035: Al-Tuwairqi2020 - Dynamics of cancer virotherapy with immune response

Organism: Homo sapiens
Publication: doi:10.1186/s13662-020-02893-6
Annotated as: NCIT:C62713, NCIT:C15438, GO:0002837, GO:0046730, DOID:162

This ordinary differential equation model of the role of the immune response in cancer virotherapy dynamics is described in the publication: Al-Tuwairqi, S.M., Al-Johani, N.O., Simbawa, E.A. "Modeling dynamics of cancer virotherapy with immune response." Adv Differ Equ 2020, 438 (2020). DOI: 10.1186/s13662-020-02893-6
Comment: This model is represented by the system described in Equation 2 of the publication manuscript.
Abstract: Virotherapy is a therapeutic treatment for cancer. It uses genetically engineered viruses to selectively infect, replicate in, and destroy cancer cells without damaging normal cells. In this paper, we present a modified model to include, within the dynamics of virotherapy, the interaction between uninfected tumor cells and immune response. The model is analyzed qualitatively to produce five equilibrium points. One of these equilibriums demonstrates the effect observed in virotherapy, where the immune system demolishes infected cells as well as viruses. Moreover, the existence and stability of the equilibrium points are established under certain criteria. Numerical simulations are performed to display the agreement with the analytical results. Finally, parameter analysis is carried out to illustrate which parameters in the model affect the outcome of virotherapy.

Compartments: Whole_organism (size 1) NCIT:C13413

Species
- uninfected_cancer_cells: initial 0.5; CL:0001063; CHEBI:144829; EFO:0001460
- infected_cancer_cells: initial 0; CL:0001063; BTO:0000152; CHEBI:144829
- free_virus: initial 0.01; NCIT:C717
- immune_cells: initial 0.01; CL:0000623; NCIT:C132890; CL:0000910

Reactions
1. uninfected_cancer_cell_growth: (nothing) => uninfected_cancer_cells
   modifier: infected_cancer_cells (lowers the rate)
   rate = Whole_organism * Rate_Law_for_uninfected_tumor_cell_growth(r_1, uninfected_cancer_cells, infected_cancer_cells)
   GO:0008283
2. cancer_cell_infection: uninfected_cancer_cells + free_virus => infected_cancer_cells
   rate = Whole_organism * a * uninfected_cancer_cells * free_virus
   NCIT:C3439
3. uninfected_cancer_cell_killing/death: uninfected_cancer_cells => (nothing)
   modifier: immune_cells (raises the rate)
   rate = Whole_organism * Rate_Law_for_uninfected_tumor_cell_killing_death(h_1, uninfected_cancer_cells, immune_cells, d_1)
   GO:0001906, GO:0008219, NCIT:C28373
4. infected_cancer_cell_killing/death: infected_cancer_cells => (nothing)
   modifier: immune_cells (raises the rate)
   rate = Whole_organism * Rate_Law_for_infected_tumor_cell_killing_death(c, infected_cancer_cells, immune_cells)
   GO:0008219, GO:0001906
5. virus_lytic_release: (nothing) => free_virus
   modifier: infected_cancer_cells (raises the rate)
   rate = Whole_organism * Rate_Law_for_virus_lytic_release(b, infected_cancer_cells)
   GO:0044659
6. virus_killing/clearence: free_virus => (nothing)
   modifier: immune_cells (raises the rate)
   rate = Whole_organism * Rate_Law_for_virus_killing_clearence(h_2, free_virus, immune_cells, e)
   NCIT:C26011
7. immune_cell_proliferation: (nothing) => immune_cells
   modifiers: infected_cancer_cells (raises the rate), uninfected_cancer_cells (raises the rate)
   rate = Whole_organism * Rate_Law_for_immune_cell_proliferation(m_1, infected_cancer_cells, immune_cells, m_2, uninfected_cancer_cells)
   GO:0008283
8. immune_cell_clearence: immune_cells => (nothing)
   rate = Whole_organism * n * immune_cells
   GO:0008219

Functions
- Rate_Law_for_uninfected_tumor_cell_growth(r_1, x, y) = r_1 * x * (1 - (x + y))
- Rate_Law_for_virus_killing_clearence(h_2, v, z, e) = h_2 * v * z + e * v
- Rate_Law_for_uninfected_tumor_cell_killing_death(h_1, x, z, d_1) = h_1 * x * z + d_1 * x
- Rate_Law_for_immune_cell_proliferation(m_1, y, z, m_2, x) = m_1 * y * z + m_2 * x * z
- Rate_Law_for_infected_tumor_cell_killing_death(c, y, z) = c * y * z + y
- Rate_Law_for_virus_lytic_release(b, y) = b * y

Parameters
r_1 = 0.36; a = 0.5; h_1 = 0.36; d_1 = 0.1278; c = 0.48; h_2 = 0.16; e = 0.2; m_1 = 0.6; m_2 = 0.29; n = 0.16; b = 2